A compound

## Properties
* Formula: C24H31FO5
* Exact mass: 418.2156
* Mol weight: 418.4983

The compound described above: Descinolone acetonide
KEGG compound C14653
Also called: 21-Deoxytriamcinoline acetonide

## Comment
* Same as: D03691

## Cross-references
* CAS: 2135-14-0
* PubChem: 17395653
* ChEBI: 34672
* NIKKAJI: J7.331H
